A drug group

Name of this drug group: Hypromellose
KEGG drug group DG01148

## Members
* D04481  Hypromellose (JP19/USP/INN)
* D01536  Hypromellose phthtalate (JP19/NF)
* D08930  Hypromellose acetate succinate (JP19/NF)

## Comment
* ATC code: S01KA02
